Pathway: glutathione biosynthesis
Organism: Nicotiana tabacum (Common tobacco)

Class: Sulfur metabolism

Sub-pathway: glutathione from L-cysteine and L-glutamate
Step 1 of 2: Glutamate--cysteine ligase, chloroplastic, gene GSH1, UniProt Q1W2L8, EC 6.3.2.2
  L-cysteine + L-glutamate + ATP = gamma-L-glutamyl-L-cysteine + ADP + phosphate + H(+) [RHEA:13285]
  Location: Plastid, chloroplast
